Spironolactone
Canis lupus familiaris, Comparative Toxicogenomics Database, MeSH D013148

Spironolactone results in decreased expression of protein:
- BAX, CAPN1, CASP3, MMP9 (PMID 20082611)

Spironolactone results in increased expression of protein:
- BCL2, CAST, TIMP1 (PMID 20082611)

Effects on cell and tissue processes:
- Spironolactone results in decreased apoptotic process, in Myocytes, Cardiac (PMID 20082611)
